# TPA-induced transmembrane protein
KEGG ortholog K26953
Symbol: TTMP

Diseases
- Hypotrichosis (H00786)

Functional classification
- KEGG Orthology (KO) > Not Included in Pathway or Brite > Unclassified: signaling and cellular processes > Signaling proteins

Genes in model organisms
- Homo sapiens (human): C3orf52
- Mus musculus (house mouse): BC016579
- Rattus norvegicus (rat): C11h3orf52
- Danio rerio (zebrafish): c15h3orf52

References
- Chan CY et al. Identification and in silico characterization of a novel gene: TPA induced trans-membrane protein. Biochem Biophys Res Commun 329:755-64 (2005) PMID:15737651
